Lipopolysaccharide biosynthesis in Brucella melitensis biotype 1 (strain ATCC 23456 / CCUG 17765 / NCTC 10094 / 16M)

Class: Bacterial outer membrane biogenesis

Member: 2-dehydro-3-deoxyphosphooctonate aldolase, gene kdsA (BMEI0850), UniProt Q8YHF1, EC 2.5.1.55
  D-arabinose 5-phosphate + phosphoenolpyruvate + H2O = 3-deoxy-alpha-D-manno-2-octulosonate-8-phosphate + phosphate [RHEA:14053]
  Location: Cytoplasm
  Evidence for the pathway: by sequence model
Member: 3-deoxy-manno-octulosonate cytidylyltransferase, gene kdsB (BMEI1904), UniProt Q8YEH4, EC 2.7.7.38
  3-deoxy-alpha-D-manno-oct-2-ulosonate + CTP = CMP-3-deoxy-beta-D-manno-octulosonate + diphosphate [RHEA:23448]
  Location: Cytoplasm
  Evidence for the pathway: by sequence model
Member: GDP-perosamine N-formyltransferase, gene wbkC (BMEI1418), UniProt F8WJP6, EC 2.1.2.14
  GDP-alpha-D-perosamine + (6R)-10-formyltetrahydrofolate => GDP-N-formyl-alpha-D-perosamine + (6S)-5,6,7,8-tetrahydrofolate + H(+) [RHEA:68588] PMID:28636341
  Evidence for the pathway: experimental (PMID:11081580)
